# KLKB1
Type: protein
Organism: Homo sapiens
Identifier: P03952
Protein name: Plasma kallikrein

Curated causal relations that act on it:
1. F12 (Coagulation factor XII) up-regulates the activity of KLKB1 by cleavage at Arg390 (CTTKTSTrIVGGTNS).
  Evidence (PMID 28966616; Homo sapiens, blood plasma): FXIIa activates two serine proteinases, factor XI (FXI) and plasma prekallikrein (PK) that drive the coagulation and kallikrein–kinin systems, respectively